Compound: L-Kynurenine
KEGG compound C00328
Also called: 3-Anthraniloyl-L-alanine

Properties
  Formula: C10H12N2O3
  Exact mass: 208.0848
  Mol weight: 208.21

Reactions
  L-Kynurenine + H2O <=> Anthranilate + L-Alanine (R00987, EC 3.7.1.3)
  L-Kynurenine + 2-Oxoglutarate <=> 4-(2-Aminophenyl)-2,4-dioxobutanoate + L-Glutamate (R01956, EC 2.6.1.7)
  L-Kynurenine + Glyoxylate <=> 4-(2-Aminophenyl)-2,4-dioxobutanoate + Glycine (R01957, EC 2.6.1.63)
  L-Formylkynurenine + H2O <=> Formate + L-Kynurenine (R01959, EC 3.5.1.9)
  L-Kynurenine + Oxygen + NADPH + H+ <=> 3-Hydroxy-L-kynurenine + NADP+ + H2O (R01960, EC 1.14.13.9)
  L-Kynurenine + 2-Oxoglutarate <=> 4-Hydroxy-2-quinolinecarboxylic acid + L-Glutamate + H2O (R12688, EC 2.6.1.7)
  L-Kynurenine + Glyoxylate <=> 4-Hydroxy-2-quinolinecarboxylic acid + Glycine + H2O (R12692, EC 2.6.1.63)

Pathways
  Tryptophan metabolism (map00380)
  Metabolic pathways (map01100)
  Biosynthesis of cofactors (map01240)
  African trypanosomiasis (map05143)

Modules
  Tryptophan metabolism, tryptophan => kynurenine => 2-aminomuconate (M00038)
  NAD biosynthesis, tryptophan => quinolinate => NAD (M00912)

Networks
  Lysine degradation (nt06036)

Cross-references
  CAS: 2922-83-0
  PubChem: 3622
  ChEBI: 16946
  PDB-CCD: KYN[PDBj]
  J-GLOBAL: J208.656E J5.688J
